Organism: Escherichia coli K-12 MG1655
General function: transmembrane transport
Specific function: May be involved in either the transport or processing of arabinose polymers.

## Gene Ontology
Function: integral component of membrane; plasma membrane; transmembrane transport

Protein: Protein AraJ (araJ, b0396, UniProt P23910)